17alpha-hydroxypregnenolone (Homo sapiens): relations recorded in HumanCyc
Pathway Commons derived these pairs by rule from the database's reactions. Any PMIDs belong to those reactions, and may not test the pair.

17alpha-hydroxypregnenolone is used to produce 17alpha-hydroxypregn-5-ene-3,20-dione [PMID 1944309, 2243100, 2770297, 12832414].